One subsystem of iCstr1116FB23 (BioModels MODEL2304270004), a genome-scale metabolic model of Corynebacterium striatum: 9 reactions and 11 genes.

reaction | equation | compartment | EC | gene rule | PMID
L-alanine transaminase | 2-Oxoglutarate + L-Alanine <=> L-Glutamate + Pyruvate | default | 2.6.1.2 | I6I73_02805 | -
Aspartate transaminase | 2-Oxoglutarate + L-Aspartate <=> L-Glutamate + Oxaloacetate | default | 2.6.1.1 | I6I73_09020 | -
Malate dehydrogenase | L-Malate + NAD+ <=> H+ + NADH + Oxaloacetate | default | 1.1.1.299, 1.1.1.37 | I6I73_08205 or I6I73_10645 | -
Fructose-bisphosphate aldolase | D-Fructose 1,6-bisphosphate <=> Dihydroxyacetone phosphate + Glyceraldehyde 3-phosphate | default | 4.1.2.13 | I6I73_09200 | -
Triose-phosphate isomerase | Dihydroxyacetone phosphate <=> Glyceraldehyde 3-phosphate | default | 5.3.1.1 | I6I73_01675 | -
Glyceraldehyde-3-phosphate dehydrogenase | Glyceraldehyde 3-phosphate + NAD+ + Phosphate <=> 3-Phospho-D-glyceroyl phosphate + H+ + NADH | default | 1.2.1.12, 1.2.1.59 | I6I73_01685 or I6I73_03280 | -
Phosphoglycerate kinase | 3-Phospho-D-glycerate + ATP <=> 3-Phospho-D-glyceroyl phosphate + ADP | default | 2.7.2.3 | I6I73_01680 | -
Phosphoenolpyruvate carboxylase | CO2 + H2O + Phosphoenolpyruvate => H+ + Oxaloacetate + Phosphate | default | 4.1.1.31 | I6I73_05020 | -
Ribulose 5-phosphate 3-epimerase | D-Ribulose 5-phosphate <=> D-Xylulose 5-phosphate | default | 5.1.3.1 | I6I73_01735 | -

Subsystem: Carbon fixation in photosynthetic organisms